KTN1: pathway-derived functional interactions
Reactome functional interaction network. Organism: Homo sapiens.

- KTN1 acts on and is acted on by [activation, catalysis, same complex, shared input] FAM20C.
- KTN1 is acted on by [activation] FAM20A.
- KTN1 is functionally linked, without direction, to [same complex, shared input] CDC42, KIF5A, KLC1, KLC2, RAC1, RHOA, RHOG.